α‑glucosidase maltase-glucoamylase (EC 3.2.1.20): catalytic mechanism

α‑Glucosidase Maltase- Glucoamylase catalyses the digestion of starch. α‑Glucosidase inhibitors have been efficient in delaying glucose production, which is crucial for regulating postprandial blood glucose levels and can be used for therapeutic purposes to reduce the damage and complications in diabetics and obesity.
Reference protein: Maltase-glucoamylase, MGAM (O43451) of Homo sapiens (Human)
Reaction: maltose (CHEBI:17306) + water (CHEBI:15377) => 2 D-glucose (CHEBI:17634)

Catalytic residues:
- Asp628 (Asp542 in PDB 2qmj chain A, CATH 3.20.20.80): proton acceptor, proton donor
- His686 (His600 in PDB 2qmj chain A, CATH 3.20.20.80): steric role
- Asp529 (Asp443 in PDB 2qmj chain A, CATH 3.20.20.80): nucleophile
- Asp452 (Asp366 in PDB 2qmj chain A, CATH 3.20.20.80): modifies pKa
- Met530 (Met444 in PDB 2qmj chain A, CATH 3.20.20.80): steric role
- Tyr300 (Tyr214 in PDB 2qmj chain A, CATH 2.60.40.1760): modifies pKa, pi-pi interaction
- Trp492 (Trp406 in PDB 2qmj chain A, CATH 3.20.20.80): pi-pi interaction
- Arg612 (Arg526 in PDB 2qmj chain A, CATH 3.20.20.80): steric role
- Trp625 (Trp539 in PDB 2qmj chain A, CATH 3.20.20.80): pi-pi interaction
- Asp413 (Asp327 in PDB 2qmj chain A, CATH 3.20.20.80): steric role

Mechanism proposal 1 (rating 3 of 3): The mechanism involves cleavage of the maltose molecule with net retention of anomeric configuration. Asp443 performs a nucleophilic attack on the anomeric carbon of the maltose molecule and then attack of a water molecule forms the second glucose product. Asp542 acts as a general acid/base catalyst.
Step 1. Asp443 performs a nucleophilic attack on the anomeric carbon of the maltose molecule, while Asp542 acts as a general acid/base and protonates the glyosidic oxygen atom.
Step 2. Asp542 deprotonates the water molecule which in turn attacks the anomeric carbon and forms a covalent bond.
Step 3. Products. Two glucose molecules are formed.
Chemical components: proton transfer, acidic bimolecular nucleophilic substitution
References: Mechanistic Pathway on Human α-Glucosidase Maltase-Glucoamylase Unveiled by QM/MM Calculations. (PMID:29548257)
